4-hydroxyvalproate
Homo sapiens, Comparative Toxicogenomics Database, MeSH C091207

Interactions in context:
- CYP2A6 protein results in increased chemical synthesis of 4-hydroxyvalproate (PMID 16945988)
- CYP2B6 protein results in increased chemical synthesis of 4-hydroxyvalproate (PMID 16945988)
- CYP2C9 protein results in increased chemical synthesis of 4-hydroxyvalproate (PMID 16945988)
